MNXR149096: R04978

Reaction: (3Z)-Phycocyanobilin = (3Z)-Phycoerythrobilin
Mass and charge balanced.
Compounds:
- (3Z)-Phycocyanobilin (MNXM733826; keggC:C05786), C33H38N4O6, charge 0, SMILES C/C=C1C(=C\C2=C(C)C(CCC(=O)O)=C(/C=C3\N=C(/C=C4\NC(=O)C(CC)=C4C)C(C)=C3CCC(=O)O)N2)\NC(=O)[C@@H]\1C
- (3Z)-Phycoerythrobilin (MNXM733864; keggC:C05912), C33H38N4O6, charge 0, SMILES C=CC1=C(C)[C@@H](CC2=N/C(=C\C3=C(CCC(=O)O)C(C)=C(/C=C4\NC(=O)[C@H](C)\C4=C\C)N3)C(CCC(=O)O)=C2C)NC1=O

The same reaction in each source database:
- KEGG R04978: (3Z)-Phycocyanobilin <=> (3Z)-Phycoerythrobilin
- ModelSEED rxn11640 (R04978): (3Z)-Phycocyanobilin = (3Z)-Phycoerythrobilin
